Compound: 21-Acetoxy-11beta,17-dihydroxy-6alpha-methylpregn-4-ene-3,20-dione
KEGG compound C15275
Also called: 17-Hydroxy-6alpha-methylcorticosterone 21-acetate

Properties
  Formula: C24H34O6
  Exact mass: 418.2355
  Mol weight: 418.5232

Cross-references
  PubChem: 17396272
  ChEBI: 79777
  NIKKAJI: J569.911H
